A KEGG ortholog group

Pathways:
Vascular smooth muscle contraction (map04270)
Platelet activation (map04611)
Regulation of actin cytoskeleton (map04810)
Parathyroid hormone synthesis, secretion and action (map04928)
Pathogenic Escherichia coli infection (map05130)
Yersinia infection (map05135)
Human cytomegalovirus infection (map05163)
Pathways in cancer (map05200)
Proteoglycans in cancer (map05205)
Lipid and atherosclerosis (map05417)

Diseases:
Disorders of adaptive immunity (H02526)

Functional classification:
KEGG Orthology (KO) > Brite Hierarchies > Protein families: genetic information processing > Membrane trafficking
Membrane trafficking > Others > Rho GTPase associated proteins > Rho guanine nucleotide exchange factors (GEFs)

Name of this ortholog: Rho guanine nucleotide exchange factor 1
KEGG ortholog K12330
Symbol: ARHGEF1

Genes in model organisms:
Homo sapiens (human): ARHGEF1
Mus musculus (house mouse): Arhgef1
Rattus norvegicus (rat): Arhgef1
Danio rerio (zebrafish): arhgef1

Cross-references:
GO: 0005085

References:
Guilluy C et al. The Rho exchange factor Arhgef1 mediates the effects of angiotensin II on vascular tone and blood pressure. Nat Med 16:183-90 (2010) doi:10.1038/nm.2079
Hart MJ et al. Identification of a novel guanine nucleotide exchange factor for the Rho GTPase. J Biol Chem 271:25452-8 (1996) PMID:8810315
